Pathway figure: Advances in Understanding Intestinal Homeostasis: Lessons from Inflammatory Bowel Disease and Monogenic Intestinal Disorder Pathogenesis
Paper: Advances in Understanding Intestinal Homeostasis: Lessons from Inflammatory Bowel Disease and Monogenic Intestinal Disorder Pathogenesis. Céline Petit, et al. Int J Mol Sci. 2025 Jul;26(13). PMC12250560, F4
Text mining of the figure suggests these Homo sapiens genes: NOD2, ATG16L1, RIPK2, XIAP, ITCH

Caption: Key partners in the NOD2/CARD15 signaling pathway
